Pathway figure: Pyroptosis mediated by the canonical and non-canonical inflammasome pathways
Paper: Advances in research on the impact and mechanisms of pathogenic microorganism infections on pyroptosis. Pan Shang, et al. Front Microbiol. 2024;15(NA). PMC11671501, F2
Possible Homo sapiens genes, matched automatically to the figure's text: ATN1, STS, PYCARD, IRF6, NLRP3, GSDMD, IL18, IL1A, IL1B

Caption: Pyroptosis mediated by the canonical and non-canonical inflammasome pathways. This diagram illustrates the two major pathways involved in the induction of pyroptosis: the canonical inflammasome pathway and the non-canonical inflammasome pathway. In the canonical pathway (left), pathogenic microorganisms trigger the assembly of the NLRP3 inflammasome by activating pattern recognition receptors such as NOD, PYD, ASC, and CARD. This leads to the activation of Caspase-1, which cleaves pro-inflammatory cytokines (Pro-IL-1β and Pro-IL-18) into their active forms (IL-1β and IL-18) and also activates GSDMD, releasing its N-terminal domain (GSDMD-N), which then assembles pores in the membrane, culminating in pyroptosis. In the non-canonical pathway (right), gram-negative bacteria release LPS, which is recognized by Caspase-4/5/11. This activation also leads to the cleavage of GSDMD, resulting in the release of its active N-terminal domain (GSDMD-N) and pore formation. In this pathway, Caspase-1 is also activated but is involved in cleaving Pro-IL-1β and Pro-IL-18, promoting further inflammation and the onset of pyroptosis. Both pathways culminate in membrane rupture and the release of inflammatory cytokines, playing a crucial role in the host’s immune defense response
